Organism: Candida albicans SC5314
Source: YEASTRACT+ (part 2 of 2)
Targets: 2644 genes: 0 with DNA binding evidence, 2644 with expression evidence, 0 with both
Sign: positive means that the factor raises the gene's expression

HPA2, HPD1, HST2, HWP1, HYR1, ICL1, IFH1, ISC1, ISW2, JEN2, KIP4, LAC1, LIP5, LYS143, MAC1, MCU1, MED7, MMS22, MNN11, MNN13, MNN14, MNN45, MNT2, MRV2, MTG2,
NCS2, NGT1, NOC2, NOP4, NOP6, NUP49, OAC1, PBR1, PCL1, PEA2, PEX4, PGA13, PGA32, PGA5, PGA6, PHO114, PHO84, PHR2, POL93, PPG1, PPT2, PRN1, PRN3, PTC8, PTP3,
QDR3, RBE1, RBR3, RBT4, RDN58, REP1, RFX1, RFX2, RHD1, RHO2, RIO2, RLM1, RME1, ROA1, RPC19, RRN11, RTT101, SAP4, SAP5, SAP6, SEC20, SEN2, SFL1, SIT1, SKN1,
SMI1B, SNR52, SRR1, TEM1, TFG1, THG1, THI13, TIF3, TNA1, TPO2, TPT1, UME6, URA3, UTP15, YHB4, YHM1, YOX1, YVC1, ZCF17, ZCF19, ZCF31, ZCF7, ZPR1, ZRT2, tE(UUC)1

RNA-seq - wt vs TF mutant (indirect evidence; PMID 28348062). Strain SC5314. Condition: YNB medium growth + GlcNAc during 30 min, 37.C. Genes negatively regulated (405):
AAT1, AAT22, ABP140, ACS1, ADE17, ADE5,7, ADH2, AGA1, AGC1, AIP2, ALD5, AMO2, APE3, AQY1, ARG11, ARG4, ARX1, ATO1, ATO2, ATP8, ATX1, BMS1, BMT1, BMT7, BUD21,
BUD22, C1_00160C_A, C1_01460W_A, C1_02100W_A, C1_02330C_A, PMP5, C1_03370W_A, C1_03660W_A, C1_03790C_A, C1_03950C_A, IFD1, C1_04040C_A, C1_04090C_A, C1_04590W_A, C1_05730W_A, C1_05890W_A, C1_05980W_A, C1_06470W_A, C1_06490C_A, C1_06890C_A, C1_07320W_A, C1_07530W_A, C1_08960W_A, MNN47, C1_09210C_A,
C1_09240C_A, C1_09330W_A, C1_09560C_A, C1_09710C_A, C1_10440W_A, C1_10590W_A, C1_10620W_A, C1_10750C_A, C1_10970W_A, C1_11000C_A, C1_11320C_A, C1_11720W_A, C1_11780W_A, CWP419, C1_12910W_A, C1_12980W_A, C1_12990W_A, C1_13040C_A, C2_00350W_A, C2_01070W_A, C2_01450C_A, C2_02080W_A, C2_02170W_A, C2_03000C_A, C2_03290W_A,
MNN41, C2_03830W_A, SMX2, C2_04070C_A, C2_04080W_A, C2_04120C_A, C2_04160W_A, C2_04570W_A, C2_05270W_A, C2_05600W_A, C2_05830C_A, C2_05990C_A, C2_06440C_A, C2_06480W_A, C2_06760C_A, C2_06850W_A, C2_06920C_A, C2_07000W_A, C2_07290W_A, C2_07790C_A, C2_08060W_A, C2_08260W_A, C2_08830W_A, C2_09500W_A, C2_10020C_A,
C2_10600W_A, C2_10650W_A, C2_10800W_A, C2_10810W_A, C3_00310C_A, C3_00530C_A, C3_00990C_A, C3_01100W_A, C3_01560W_A, C3_01620W_A, C3_02020W_A, C3_02330C_A, C3_02620C_A, C3_02670W_A, C3_03440C_A, C3_04730C_A, C3_05160C_A, C3_05380W_A, C3_07070C_A, C3_07420W_A, C4_00210W_A, C4_01630C_A, TAP42, C4_02200C_A, C4_02510W_A,
C4_03170W_A, C4_03490C_A, C4_03580W_A, C4_04020C_A, C4_04160W_A, C4_04400C_A, C4_04490C_A, C4_04720W_A, C4_05010W_A, C4_05380C_A, C4_05800C_A, C4_06210C_A, C4_07040W_A, C5_00120W_A, C5_00920W_A, C5_01030W_A, C5_01110W_A, C5_01260W_A, RIB2, C5_02660C_A, C5_03110C_A, LSM7, C5_03430W_A, C5_03450W_A, C5_03670C_A,
C5_03710C_A, C5_03730W_A, C5_04480C_A, SPT4, C5_04720C_A, C5_05340W_A, C6_00080C_A, PMP1, C6_01750C_A, C6_01890C_A, C6_02400W_A, C6_02450W_A, C6_03800C_A, C6_04150W_A, C6_04320C_A, C7_00160C_A, C7_00240W_A, C7_00380W_A, C7_00490C_A, C7_00770W_A, GDA100, C7_01100C_A, FMP28, C7_01950W_A, C7_02000C_A,
C7_02160W_A, C7_02280W_A, C7_02420C_A, LSM4, C7_02920W_A, C7_02960C_A, C7_03310W_A, C7_03560W_A, C7_03850W_A, C7_04170W_A, CAM1-1, CAR1, CAR2, CAT1, CDR11, CFL2, CHO1, CHS1, CIC1, CNT, CRH11, CRH12, CRP1, CRZ2, CR_00340C_A,
CR_01280C_A, CR_01810C_A, CR_04150W_A, CR_04160C_A, CR_04240C_A, CR_04410W_A, CR_04730W_A, CR_04750W_A, CR_04770C_A, CR_04870C_A, CR_04940W_A, CR_06190C_A, CR_06310W_A, CR_06870C_A, CR_06980W_A, CR_07460C_A, CR_07470W_A, DBP6, CR_07910C_A, CR_08140W_A, CR_08270W_A, CR_08280W_A, CR_08480C_A, CR_08500W_A, CR_08580C_A,
CR_08670C_A, CR_09060W_A, CR_09070C_A, CR_09830W_A, CR_10170C_A, DAD3, DAL81, DBP7, DIM1, DIP2, DPP3, DUR35, ECM331, ELA1, ELF1, ENP2, FAR1, FAV1, FEN12, FET31, FET33, FGR16, FGR29, FGR41, FGR46,
FMO1, FRP3, GAL4, GAP2, GAP4, GAR1, GLY1, GPI2, GTT13, GUA1, GUK1, HAS1, HGT10, HGT12, HGT13, HGT17, HGT2, HGT8, HIS3, HOF1, HSP31, HTS1, HXT5, HYR1, IDI1,
IFD3, IFF8, IHD1, IME2, IMH3, IPL1, KIP4, KRE30, KRR1, LEA1, LIP8, LSC1, LSC2, LTV1, MAE1, MAK21, MED9, MET10, MNN12, MNT4, MRR1, MRT4, MRV8, NCS2, NMD5,
NOC2, NOG1, NOP10, NOP5, NOP8, OPY2, PCD1, PCK1, PDX1, PES1, PEX2, PGA13, PGA17, PGA25, PGA38, PGA53, PGA6, PHM7, PHO112, PHO84, PHO89, PHR1, PIR1, POX18, PRC3,
PRE9, PRN3, PXA2, PXP2, RBE1, REI1, RFA2, RHO3, RMT2, RPA135, RPB8, RPF2, RPL10A, RPL11, RPL12, RPL13, RPL2, RPL23A, RPL29, RPL3, RPL30, RPL35, RPL42, RPL43A, RPL6,
RPL8B, RPL9B, RPP1A, RPP1B, RPR1, RPS10, RPS12, RPS17B, RPS22A, RPS24, RPS25B, RPS27, RPS28B, RPS3, RPS30, RPS42, RPS4A, RPS7A, RTA2, SAP6, SCW4, SDA1, SEH1, SER2, SFI1,
SIM1, SIT1, SLY41, SOD5, SRD1, STE3, STE4, STP4, TEN1, THI20, TIF35, TMA19, TRY4, TSA1B, TSR2, UGA4, URA3, UTP15, UTP21, UTP4, UTP8, UTP9, VRG4, YBP1, YHM2,
YOR1, YST1, YTM1, ZCF5, tG(UCC)1

RNA-seq - wt vs TF mutant (indirect evidence; PMID 28348062). Strain SC5314. Condition: Galactose growth, 37.C. Genes positively regulated (312):
AAT22, ADE13, ADE4, ADE5,7, ADE8, ADO1, ALP1, ALS1, ALS4, APM1, ARH2, ARO10, ARO80, ARP1, ASG7, ASM3, ASR2, BAS1, C1_00020C_A, C1_00810W_A, C1_01150C_A, C1_01680C_A, C1_01750W_A, C1_01940C_A, C1_02270C_A,
C1_02380C_A, C1_02450C_A, C1_02950W_A, C1_03630W_A, C1_04110W_A, C1_04930C_A, C1_05610W_A, C1_05740C_A, C1_06250W_A, C1_06500W_A, C1_06770W_A, C1_07090C_A, C1_07210C_A, C1_07400C_A, C1_07790C_A, C1_08240C_A, C1_08470W_A, C1_08760W_A, RFA3, C1_10520W_A, C1_10920W_A, C1_11370C_A, C1_11740W_A, C1_12060C_A, C1_13180W_A,
C1_13280C_A, C1_13380W_A, C1_14580C_A, C2_00280C_A, C2_00620C_A, C2_01190C_A, C2_01800W_A, C2_02700C_A, C2_02960C_A, C2_03150C_A, C2_04110W_A, C2_04450W_A, C2_04790C_A, C2_04960C_A, C2_05490W_A, SNP1, C2_06270W_A, C2_06790W_A, C2_07510W_A, C2_07620W_A, C2_07710W_A, C2_08150W_A, C2_08160C_A, C2_08380C_A, C2_08740W_A,
C2_08920W_A, C2_09070C_A, C2_09180W_A, C2_09690C_A, MIG2, C3_00390W_A, C3_00950C_A, C3_01220W_A, C3_01620W_A, C3_01640C_A, C3_01670W_A, C3_01790C_A, C3_02010C_A, C3_02200W_A, C3_02390W_A, C3_03080W_A, C3_03430C_A, C3_04170W_A, C3_04650W_A, C3_04690C_A, C3_05090C_A, C3_05860C_A, C3_06350W_A, C3_06630W_A, C3_06640W_A,
C3_07050W_A, C3_07650C_A, C3_07940W_A, C4_01620C_A, C4_01660W_A, C4_02200C_A, C4_02930W_A, C4_03170W_A, C4_03190W_A, C4_03300C_A, C4_03720C_A, C4_03730C_A, C4_04500C_A, C4_04600C_A, C4_04620C_A, C4_04650W_A, C4_04720W_A, C4_04990C_A, C4_05260W_A, C4_05400C_A, C4_05850C_A, C4_06960W_A, C5_00820W_A, C5_00840W_A, C5_01900C_A,
C5_01990W_A, C5_02280C_A, C5_02320C_A, C5_02410C_A, C5_02810W_A, C5_03410C_A, C5_03780C_A, C5_04790C_A, C5_05060C_A, C5_05150C_A, C5_05240C_A, C5_05340W_A, C5_05360C_A, C5_05510C_A, C6_00090W_A, C6_00180C_A, C6_00770C_A, C6_01200W_A, C6_01420C_A, C6_01780C_A, C6_02020C_A, C6_02470W_A, C6_02900C_A, C6_03600C_A, C6_04370W_A,
C7_00210C_A, C7_00270W_A, C7_00380W_A, C7_00430W_A, GDA100, C7_01660C_A, C7_01910C_A, C7_02000C_A, C7_02010C_A, C7_02260W_A, C7_02340C_A, C7_03840W_A, C7_04060W_A, CAC2, CAN1, CAN2, CAP4, CAT1, CHS6, CHT1, CIRT4B, CKS1, CM_00250W, CR_00040C_A, NGS1,
CR_00280C_A, CR_00450C_A, CR_00700W_A, CR_00830W_A, CR_01320C_A, CR_01570W_A, CR_02500W_A, CR_03470W_A, CR_03520C_A, CR_04110W_A, CR_04600W_A, CR_04610C_A, CR_05150W_A, CR_05210W_A, CR_05960W_A, CR_06220C_A, CR_08440W_A, CR_08580C_A, CR_08670C_A, CR_08940W_A, CR_09510C_A, GNP2, CR_09930W_A, CR_09940W_A, CR_10180W_A,
CR_10190C_A, CR_10810C_A, SMD1, CR_10830C_A, CSH1, CTF5, CYC3, DAC1, DAD3, DPB2, DUO1, EBP1, EBP7, ESA1, FAR1, FGR24, FUS1, GAP2, GCN1, GCV1, GDS1, GIT3, GNP3, GOA1, GPI1,
GPI19, GPI8, GTT12, HGT12, HGT20, HGT6, HIS1, HOL2, HTS1, HXK1, HXT5, IFD6, IRO1, ISY1, KRE6, LAP3, LMO1, LRO1, LYP1, LYS142, MAL31, MET2, MKC1, MNN10, MNN22,
MNT3, MSW1, NAD3, NAG1, NBN1, NOT3, NUP84, OCA6, OPT1, OPT4, OPT7, OSM2, PAD1, PDX3, PEX12, PEX13, PEX2, PGA1, PGA10, PLB2, PLB5, PMR1, PMT4, PMT6, PRM9,
PTR2, QDR2, RAD50, RCY1, RFC5, RNY11, ROT1, RPB8, RPC11, RPO26, RSN1, RTA2, SCP1, SEN15, SER2, SGA1, SHM2, SKI3, SMC1, SNO1, SOD3, SPE3, SPR28, SPS20, SWI4,
TES1, TFB3, THI20, THI4, TIM8, TIP120, TOM20, TRY4, TRY5, ZCF14, ZCF28, ZCF3

RNA-seq - wt vs TF mutant (indirect evidence; PMID 28348062). Strain SC5314. Condition: YNB medium growth, 37.C. Genes negatively regulated (528):
ABP140, AFG1, ALG1, AOX1, AOX2, ARF3, ARG1, ARG2, ARG4, ARO3, ARX1, ATP8, ATP9, AVT1, AXL2, BMS1, BMT3, BMT4, BMT7, BUD23, C1_00520W_A, C1_00790W_A, C1_01090C_A, HOT1, C1_01510W_A,
C1_03460C_A, C1_03790C_A, C1_03870C_A, BST1, C1_04710C_A, C1_05330C_A, C1_05360C_A, C1_05480C_A, C1_05630C_A, C1_05650W_A, C1_05690C_A, C1_05730W_A, C1_06270W_A, C1_06320W_A, C1_06340W_A, C1_06490C_A, C1_06760C_A, C1_06820W_A, C1_07040C_A, C1_07360W_A, C1_07450W_A, C1_07850C_A, C1_07960W_A, C1_08920W_A, C1_09040C_A,
C1_09300C_A, C1_09390W_A, C1_09740C_A, C1_10060C_A, C1_10340W_A, C1_10350C_A, C1_10580C_A, C1_10620W_A, C1_10690W_A, C1_10710C_A, C1_10950C_A, C1_10970W_A, C1_11000C_A, C1_11050W_A, C1_11260C_A, C1_11940C_A, C1_12660W_A, C1_12670C_A, C1_12910W_A, C1_12930C_A, C1_13370W_A, C1_13380W_A, C1_13720W_A, C1_14080W_A, C1_14160W_A,
C1_14630C_A, HMA1, C2_00410C_A, C2_00820W_A, C2_00870W_A, C2_00880W_A, C2_00890W_A, C2_01240C_A, C2_01250W_A, C2_01910W_A, C2_02220C_A, C2_02230C_A, C2_02630W_A, C2_03560C_A, C2_03570C_A, C2_03830W_A, C2_04000C_A, C2_04080W_A, C2_04570W_A, C2_04700C_A, C2_05270W_A, C2_05350C_A, C2_05580W_A, C2_05590C_A, C2_05860C_A,
C2_06530W_A, C2_06760C_A, C2_06770W_A, C2_06790W_A, C2_06850W_A, C2_06990W_A, C2_07180W_A, C2_07690W_A, C2_07790C_A, C2_08180C_A, C2_08350C_A, C2_08840W_A, C2_08900W_A, C2_09000C_A, C2_09570C_A, C2_09850C_A, C2_10000C_A, ECS1, C2_10810W_A, C3_00100W_A, C3_00340W_A, C3_00790W_A, C3_01430W_A, C3_01520C_A, C3_01560W_A,
C3_01660W_A, C3_01850W_A, C3_02040C_A, C3_02210C_A, C3_02270W_A, C3_02330C_A, PET111, C3_02750W_A, C3_02840W_A, C3_02850C_A, C3_02880W_A, C3_03310C_A, C3_03460C_A, C3_03690W_A, C3_03770C_A, C3_03820C_A, C3_03860W_A, C3_04260W_A, C3_04350C_A, C3_04510W_A, C3_04730C_A, C3_05010C_A, C3_05160C_A, C3_05330C_A, C3_05460W_A,
C3_05800W_A, C3_06260C_A, C3_06350W_A, C3_06400C_A, C3_06420C_A, C3_06610W_A, C3_06660C_A, C3_07110W_A, C3_07670W_A, C4_01230C_A, C4_01240C_A, C4_01340W_A, TAP42, C4_02170C_A, C4_02850W_A, C4_03760W_A, C4_04520W_A, C4_04820C_A, HUB1, C4_05250W_A, C4_06210C_A, C4_06670W_A, C4_06950W_A, MNN46, C4_07020C_A,
C4_07080C_A, C4_07170C_A, C5_00310C_A, C5_00610C_A, C5_00820W_A, C5_00850C_A, C5_01110W_A, C5_01220W_A, C5_01550C_A, C5_01610W_A, C5_01710C_A, C5_01880C_A, INP54, C5_02310C_A, C5_02350C_A, BUD32, C5_02480W_A, C5_02590C_A, C5_03430W_A, C5_03450W_A, C5_03650C_A, C5_03710C_A, C5_03840W_A, C5_03930C_A, C5_04030W_A,
C5_04140W_A, C5_04790C_A, C5_04840C_A, C5_04850W_A, C5_04860C_A, C5_04890C_A, C5_04900C_A, C5_04990W_A, C5_05340W_A, C5_05350W_A, C6_00090W_A, C6_00730W_A, C6_01080C_A, C6_01810W_A, C6_01890C_A, C6_02090C_A, C6_02160W_A, C6_02250W_A, C6_02290C_A, C6_02350C_A, C6_02690C_A, C6_02940C_A, C6_02970C_A, C6_03210C_A, C6_03730C_A,
C6_03740W_A, C6_04050W_A, C6_04180W_A, C6_04240W_A, C6_04530C_A, C7_00130W_A, C7_00460W_A, C7_00630C_A, C7_00810W_A, C7_01430C_A, SPC72, C7_01660C_A, C7_01950W_A, C7_02210W_A, C7_02340C_A, C7_02420C_A, C7_02430C_A, C7_02540W_A, C7_03150W_A, C7_03270W_A, C7_03370C_A, C7_03400C_A, SDD3, C7_04090C_A, CDC14,
CDR2, CEK1, CFL2, CFL4, CGT1, CHT1, CLA4, CLG1, CM_00220W, CM_00230W, CM_00340W, COQ3, CPA1, CPH1, CRD2, NGS1, CR_00750C_A, CR_01630C_A, CR_01710W_A, CR_02030C_A, CR_02570C_A, CR_02590C_A, CR_02680W_A, CR_03020C_A, CR_03300C_A,
CR_03480W_A, CR_03540W_A, CR_03780C_A, CR_04110W_A, CR_04150W_A, CR_04170W_A, CR_04500C_A, CR_05470C_A, CR_06020W_A, CR_06190C_A, CR_06380C_A, CR_06430W_A, CR_06500C_A, CR_06510W_A, CR_06570C_A, CR_07030C_A, CR_07080W_A, CR_07310W_A, CR_07740W_A, CR_07940W_A, CR_08140W_A, CR_08380C_A, CR_08500W_A, CR_08830W_A, CR_09110C_A,
CR_09530C_A, CR_09580C_A, CR_09660W_A, CR_09800C_A, CR_09810W_A, PPP1, CR_10410C_A, CSP2, CTF5, CTP1, CZF1, DAG7, DAL4, DAL5, DBP3, DEF1, DFI1, DOT4, DUR35, DUS4, DUT1, ECE1, ECM1, ECM331, ECM42,
EFH1, ELF1, ENP2, ERB1, ERF1, FAD3, FAL1, FAV1, FAV2, FCR1, FEN1, FET31, FGR10, FGR16, FGR22, FIG1, FMA1, FMP45, GCD2, GCD7, GIG1, GIN1, GIN4, GIT1, GPD1,
GPI13, GPI7, GPX1, HAP3, HBR3, HEM3, HEX1, HGC1, HGH1, HGT14, HIS3, HMT1, HSL1, HSP31, HWP1, IFA14, IFF3, IFF5, IFF8, IFF9, IHD1, IMG2, IMP4, KIP4, KRE30,
KRE9, KRR1, LTE1, LTV1, LYS143, MAD2, MAK21, MCD4, MDR1, MEA1, MED5, MET1, MLT1, MNN11, MNN9, MNT2, MNT4, MPP10, C5_01700W_A, MTG2, MTW1, NAD1, NAD3, NAG3, NGT1,
NHP2, NMD3, NOG2, NOP1, NOP4, NOP8, NRM1, NRP1, NUP49, OAC1, PBR1, PCL2, PES1, PGA13, PGA15, PGA23, PGA26, PGA46, PGA5, PGA56, PGA6, PGA60, PHA2, PHO112, PHO8,
PHO84, PHO89, PHR2, POL93, POP3, PPG1, PPT1, PRY1, PSO2, RAX2, RBF1, RBR1, RBT1, RBT4, RDN58, REP1, RFG1, RFX2, RHD1, RHR2, RIO2, RLI1, RLM1, RLP24, RME1,
ROT1, RPA135, RPA190, RPA34, RPC53, RPL30, RPL7, RRP6, RRS1, RSM22, RTA3, SAP5, SAP6, SAS2, SCH9, SCS7, SDA1, SDH4, SEF2, SEN2, SFL1, SFL2, SGD1, SGO1, SHE3,
SIM1, SKN1, SMC3, SMI1B, SMP3, SOF1, SPE2, SPE3, SSU81, STE18, STN1, SUN41, TGL99, THG1, THI4, TIF3, TIM17, TIM21, TIM23, TIM8, TOS1, TPO4, TRK1, TRM2, TRP3,
TRP4, TRX2, TSR2, TUB1, TUB2, TVP18, UGA6, UME6, URA3, URA7, USO5, UTP4, VPS23, VRG4, WSC1, XOG1, YDJ1, YHM1, YKE2, YOX1, YVC1, ZCF26, ZRT101, ZRT2, tA(AGC)1,
tD(GUC)7, tP(AGG)1, tP(UGG)2

RNA-seq - wt vs TF mutant (indirect evidence; PMID 28348062). Strain SC5314. Condition: Galactose growth + GlcNAc during 30 min, 37.C. Genes negatively regulated (362):
ACE2, AGA1, ALG11, AMN1, AMO2, ANT1, APT1, ARG4, ARG5,6, ARO3, ATO1, ATO10, ATO9, ATP9, ATX1, BAT21, BIO32, BMT3, BMT4, BUD23, KRP1, PMP5, C1_03920C_A, C1_03950C_A, C1_04090C_A,
C1_04120C_A, C1_04990C_A, C1_05360C_A, C1_05730W_A, C1_05740C_A, C1_05830W_A, C1_05890W_A, C1_05980W_A, C1_06350W_A, C1_06490C_A, C1_06830W_A, C1_07040C_A, C1_07320W_A, C1_07570C_A, C1_07960W_A, C1_08840W_A, C1_09240C_A, C1_09300C_A, C1_09390W_A, C1_09560C_A, C1_09740C_A, C1_10110W_A, C1_10130W_A, C1_10350C_A, C1_10850W_A,
C1_10980W_A, C1_11250W_A, C1_11370C_A, C1_11430W_A, C1_11690W_A, C1_11910W_A, CWP419, C1_12070C_A, C1_12580W_A, C1_12760W_A, C1_12820C_A, C1_12910W_A, C1_12980W_A, C1_12990W_A, C1_13000W_A, C1_13040C_A, C1_13370W_A, C1_14350W_A, C2_00650W_A, C2_01070W_A, C2_01960C_A, C2_02080W_A, C2_02130C_A, C2_02190C_A, C2_02220C_A,
C2_04080W_A, RIM111, CIS303, C2_05590C_A, C2_05600W_A, C2_05750W_A, C2_05990C_A, C2_06410W_A, C2_06480W_A, C2_06610C_A, C2_06800C_A, C2_06850W_A, C2_08200W_A, C2_08260W_A, C2_08340C_A, C2_08650W_A, C2_09000C_A, C2_09160W_A, C2_09550C_A, C2_09920W_A, C2_09930W_A, C2_10000C_A, C2_10020C_A, C2_10070W_A, C2_10130W_A,
ECS1, MET32, C2_10300C_A, C2_10600W_A, C2_10800W_A, C3_00130C_A, C3_00910W_A, C3_00990C_A, MNE1, C3_01540W_A, C3_02330C_A, C3_02670W_A, C3_02840W_A, C3_02980C_A, C3_04120C_A, C3_04410C_A, C3_04630W_A, C3_05160C_A, C3_05250C_A, C3_05290C_A, C3_05460W_A, C3_05800W_A, C3_06690C_A, C3_06760W_A, C3_07070C_A,
DRS2, C3_07580W_A, C4_01090C_A, C4_01340W_A, C4_01930C_A, C4_02520C_A, C4_02660W_A, C4_03160C_A, C4_03300C_A, C4_03680C_A, C4_03830W_A, C4_04010W_A, C4_04020C_A, C4_04490C_A, C4_04800W_A, C4_05730W_A, C4_05800C_A, MZT1, SYF1, C4_06470W_A, C5_00120W_A, C5_00280C_A, C5_00850C_A, C5_00920W_A, C5_01160C_A,
C5_01260W_A, C5_01310W_A, C5_01540W_A, C5_02360C_A, C5_03430W_A, C5_03440W_A, C5_03450W_A, C5_03640W_A, C5_03710C_A, C5_03730W_A, C5_03960W_A, C5_04030W_A, C5_04140W_A, C5_04180W_A, C5_05060C_A, C6_01040C_A, C6_01120C_A, C6_01200W_A, C6_01480W_A, C6_01490C_A, C6_01520W_A, C6_02200C_A, C6_02300C_A, C6_02950C_A, C6_02970C_A,
C6_03090W_A, C6_03390W_A, C6_03530C_A, C6_03740W_A, C6_04140C_A, C6_04240W_A, C6_04300W_A, C7_00010C_A, C7_00770W_A, C7_00840C_A, C7_01430C_A, C7_01880C_A, C7_02140W_A, C7_02190W_A, C7_02360W_A, C7_02420C_A, C7_02430C_A, LSM4, C7_02660C_A, C7_03140W_A, C7_03150W_A, C7_03310W_A, C7_03560W_A, C7_04170W_A, C7_04210C_A,
CAT8, CCC2, CEK1, CFL2, CHT2, CLG1, COB, COX2, CRK1, CRP1, CRZ1, CR_00880W_A, CR_01280C_A, ACU1, CR_03190C_A, CR_03360W_A, CR_03540W_A, CR_04160C_A, CR_04220C_A, CR_04300W_A, CR_04870C_A, CR_05470C_A, CR_06190C_A, CR_06220C_A, CR_06380C_A,
CR_06630W_A, CR_07080W_A, CR_07680C_A, CR_07740W_A, CR_08270W_A, CR_08440W_A, CR_08450C_A, CR_08670C_A, CR_09100C_A, CR_09240C_A, CR_09610C_A, CR_09810W_A, CR_10170C_A, CR_10180W_A, PPP1, CR_10460W_A, CR_10610C_A, CSP1, CTF1, DAG7, DPB2, DRS1, ECM331, EST1, FAA2,
FAA2-3, FAV1, FAV2, FCY23, FET31, FRP3, FTR2, FUR4, GAL4, GAP2, GDE1, GDT1, GPX1, GST3, GTT13, HAT2, HGT10, HGT13, HGT14, HGT16, HGT17, HIS3, HIT1, HPD1, HSP30,
HSP31, HWP2, HYR1, IFF8, IPL1, ISU1, KIP4, KRE30, LIP5, MAK16, MAL2, MIS12, MRV2, MRV4, NAG4, NOC2, NOP15, NOP6, NOP8, OFI1, OPT1, PBR1, PCK1, PCL1, PEA2,
PGA13, PGA17, PGA25, PGA54, PGA6, PHR2, POL93, PRN3, PRP13, PTC8, PTP3, PXP2, RBE1, RBR2, RBT1, RBT4, RDN18, RDN25, RDN58, RGS2, RIO2, RKI1, RMP1, RPC53, RPR1,
RPS27, RRP15, RUB1, SAP6, SAP7, SCR1, SFC1, SFL1, SLU7, SMI1B, SMX4, SNF7, SNR52, SNR6, SPB4, SRR1, SUT1, TAZ1, THI13, TNA1, TRY4, TRY5, UGT51C1, URA3, UTP18,
UTP22, WOR2, YHB4, YVC1, YVH1, YWP1, ZCF31, ZRT2, tG(UCC)2, tL(AAG)1, tN(GUU)4, tR(CCG)1

RNA-seq - wt vs TF mutant (indirect evidence; PMID 28348062). Strain SC5314. Condition: YNB medium growth, 37.C. Genes positively regulated (112):
ADH3, ADH4, ALK2, ALP1, ALS2, ARO10, ASR1, ATO2, ATO5, BIO2, BUD16, C1_00090W_A, C1_04460C_A, C1_04470C_A, C1_05830W_A, C1_06030C_A, C1_06620C_A, C1_07950C_A, C1_10130W_A, C1_10310W_A, C1_11180C_A, C1_11780W_A, C1_14020W_A, C2_01050W_A, C2_02080W_A,
C2_04070C_A, C2_05050C_A, C2_05990C_A, C2_07410W_A, C2_10320C_A, C2_10730W_A, C3_00210C_A, C3_07650C_A, C4_00210W_A, C4_02200C_A, C4_03960W_A, C4_03990C_A, C4_04400C_A, C4_05400C_A, C4_06640C_A, C5_02360C_A, C5_03470C_A, C5_05210W_A, C6_00630W_A, C6_01130W_A, C6_01420C_A, C6_01780C_A, CMI1, C7_01570C_A, C7_02260W_A,
C7_02310C_A, C7_03990C_A, BIO4, BIO3, CR_03200C_A, VHT1, CR_04860C_A, CR_06680C_A, CR_06790C_A, CR_07260C_A, CR_07540C_A, CR_07820W_A, CR_08080W_A, CR_10390W_A, CYC3, CYK3, DAC1, DAL52, DUO1, EBP1, FAA2-3, FAA21, FAR1, FCY24, FGR6-3,
FOX3, GAP2, GCA1, GCY1, HAL22, HGT12, HGT17, HIS1, HXK1, IRO1, JEN1, MET16, MET3, MRV8, NAG1, NOP15, OPT1, OPT4, OPT8, PGA31, PGA37, POT1, POX1-3, RCN1, RNY11,
SEO1, SOU1, SOU2, STP1, TLO1, ZCF25, ZCF5, tI(UAU)1, tN(GUU)3, tP(UGG)4, tR(CCU)1, tT(UGU)1

Regulon: RON1 regulon
Systematic name: CR_04250W_A
Product: uncharacterized protein
